Hayer2005_AMPAR_CaMKII_strong_coupling (BioModels MODEL9087255381) (part 7 of 7)

Publication: PMID 16110334

- I_845_PP = AMPAR_slash_A835_star_845_star__B835_star_845_star_ + AMPAR_slash_A845_star__B831_star_845_star_ + AMPAR_slash_A831_star_845_star__B845_star_ + AMPAR_slash_A845_star__B845_star_
- tot_I_GluR12 = I_845 + I_845_minus_P + I_845_PP
- total_Int = tot_I_GluR12 + AMPAR_slash_GluR23_I
- tot_minus_CaM_minus_CaMKII_minus_PSD = CaMKII_minus_thr286_minus_CaM_minus_PSD + CaMKII_minus_CaM_minus_PSD